Extracellular vesicles produced by the human commensal gut bacterium Bacteroides thetaiotaomicron affect host immune pathways in a cell‐type specific manner that are altered in inflammatory bowel disease
Extracellular vesicles produced by the human commensal gut bacterium Bacteroides thetaiotaomicron affect host immune pathways in a cell‐type specific manner that are altered in inflammatory bowel disease. Lejla Gul, et al. J Extracell Vesicles. 2022 Jan;11(1):e12189. PMC8783345, F6

TLR pathway in THP‐1 monocytes (based on bulk transcriptomic datasets). Edges between nodes represent protein‐protein interactions. Figures have been created with Cytoscape (Shannon et al., )

Possible Homo sapiens genes, matched automatically to the figure's text: TH, POR, MAL
